Debrisoquine
KEGG drug group DG00259

## Class
  Cardiovascular agent
  DG01739  Peripherally-acting antiadrenergic

## Members
  C13650  Debrisoquin
  D03664  Debrisoquin sulfate (USAN)

## Comment
  ATC code: C02CC04
